Transcription factor: NSD1 (nuclear receptor binding SET domain protein 1)
Species: Homo sapiens
Database: CollecTRI
Content: signed transcription factor to target gene interactions collected from curated and text-mined resources

Activated targets (1):
- PRB4 (proline rich protein BstNI subfamily 4): SIGNOR; PMID 29156722
